3 reactions in ModelSEED biochemistry, ordered through shared intermediates.

1. rxn03963 | (R)-2-hydroxyacid:NAD+ oxidoreductase | NAD + (S)-3-Sulfolactate <=> NADH + H+ + 3-Sulfopyruvate | EC 1.1.1.272, 1.1.1.310; dG'0 6.4 +/- 0.3 kcal/mol (eQuilibrator)
2. rxn04935 | (R)-2-hydroxyacid:NADP+ oxidoreductase | NADP + (2R)-3-Sulfolactate <=> NADPH + H+ + 3-Sulfopyruvate | EC 1.1.1.272, 1.1.1.338; dG'0 6.4 +/- 0.3 kcal/mol (eQuilibrator)
3. rxn15696 | 3-sulfolactate bisulfite-lyase | (2R)-3-Sulfolactate => Pyruvate + Sulfite | EC 4.4.1.24

The MetaCyc pathway above is sulfolactate degradation I.
Classes: Sulfolactate Degradation; Sulfur Compound Metabolism; Inorganic Nutrient Metabolism; Degradation/Utilization/Assimilation